ModelSEED model template for human. Each reaction is followed by the functional roles that bring it into a model.

L-Arginine + Glyceraldehyde3-phosphate <=> Phosphate + H+ + L-N2-(2-Carboxyethyl)arginine (rxn03762; conditional)
ATP + L-N2-(2-Carboxyethyl)arginine <=> PPi + AMP + H+ + Deoxyamidinoproclavaminate (rxn03764; conditional)
O2 + 2-Oxoglutarate + Deoxyamidinoproclavaminate <=> CO2 + Succinate + Amidinoproclavaminate (rxn03763; conditional)
H2O + Amidinoproclavaminate <=> Urea + Proclavaminate (rxn03658; conditional)
O2 + 2-Oxoglutarate + Proclavaminate <=> H2O + CO2 + Succinate + Dihydroclavaminate (rxn03765; conditional)
O2 + 2-Oxoglutarate + Dihydroclavaminate <=> H2O + CO2 + Succinate + Clavaminate (rxn03766; conditional)
NADPH + H+ + Clavulanate-9-aldehyde <=> NADP + Clavulanate (rxn14321; gapfilling)

The pathway above is Clavulanic acid biosynthesis.